Ortholog: methyl-branched lipid omega-hydroxylase
KEGG ortholog K20497
Symbol: CYP124
EC: 1.14.15.14

Functional classification:
  KEGG Orthology (KO) > Brite Hierarchies > Protein families: metabolism > Cytochrome P450
  Enzymes > 1. Oxidoreductases > 1.14  Acting on paired donors, with incorporation or reduction of molecular oxygen > 1.14.15  With reduced iron-sulfur protein as one donor, and incorporation of one atom of oxygen into the other donor > 1.14.15.14  methyl-branched lipid omega-hydroxylase
  Cytochrome P450 > Cytochrome P450, bacteria type > CYP124 family

Genes in model organisms:
  Mycobacterium tuberculosis H37Rv: cyp124

Cross-references:
  COG: COG2124

References:
  Camus JC et al. Re-annotation of the genome sequence of Mycobacterium tuberculosis H37Rv. Microbiology 148:2967-73 (2002) doi:10.1099/00221287-148-10-2967
  Johnston JB et al. Biochemical and structural characterization of CYP124: a methyl-branched lipid omega-hydroxylase from Mycobacterium tuberculosis. Proc Natl Acad Sci U S A 106:20687-92 (2009) doi:10.1073/pnas.0907398106
